LTBP1: pathway-derived functional interactions
Reactome functional interaction network. Organism: Homo sapiens.

LTBP1 acts on and is acted on by [activation, catalysis, same complex, shared input] FAM20C.
LTBP1 is acted on by [activation] FAM20A.
LTBP1 is functionally linked, without direction, to [same complex, shared input] ITGA8, ITGAV, ITGB1, ITGB3, ITGB5, ITGB6, ITGB8, TGFB1, TGFB2, TGFB3.